isoflavone 3'-O-methyltransferase
Rhea reaction RHEA:14589

Enzyme classification: EC 2.1.1.398, isoflavone 3'-O-methyltransferase
Equation: luteolin + S-adenosyl-L-methionine = chrysoeriol + S-adenosyl-L-homocysteine + H(+)
Left side:
- luteolin [luteolin-7-olate]: CHEBI:57545; formula C15H9O6, charge -1; SMILES O=c1cc(-c2ccc(O)c(O)c2)oc2cc([O-])cc(O)c12
- S-adenosyl-L-methionine [S-adenosyl-L-methionine zwitterion]: CHEBI:59789; formula C15H23N6O5S, charge 1; SMILES C[S+](CC[C@H]([NH3+])C(=O)[O-])C[C@H]1O[C@@H](n2cnc3c(N)ncnc32)[C@H](O)[C@@H]1O
Right side:
- chrysoeriol [4',5-dihydroxy-3'-methoxyflavon-7-olate(1−)]: CHEBI:57799; formula C16H11O6, charge -1; SMILES COc1cc(-c2cc(=O)c3c(O)cc([O-])cc3o2)ccc1O
- S-adenosyl-L-homocysteine [S-adenosyl-L-homocysteine zwitterion]: CHEBI:57856; formula C14H20N6O5S, charge 0; SMILES Nc1ncnc2c1ncn2[C@@H]1O[C@H](CSCC[C@H]([NH3+])C(=O)[O-])[C@@H](O)[C@H]1O
- H(+) [hydron]: CHEBI:15378; formula H, charge 1; SMILES [H+]
Reaction SMILES (left to right): O=C1C=C(C2=CC=C(O)C(O)=C2)OC2=CC([O-])=CC(O)=C12.C[S+](CC[C@H]([NH3+])C(=O)[O-])C[C@H]1O[C@@H](N2C=NC3=C2N=CN=C3N)[C@H](O)[C@@H]1O>>COC1=CC(C2=CC(=O)C3=C(C=C([O-])C=C3O)O2)=CC=C1O.NC1=NC=NC2=C1N=CN2[C@@H]1O[C@H](CSCC[C@H]([NH3+])C(=O)[O-])[C@@H](O)[C@H]1O.[H+]
Status: approved, chemically balanced.
Gene Ontology function: GO:0102822 flavone 3'-O-methyltransferase activity
Cross-references: MetaCyc RXN-12616; KEGG R03587
Specific form of: a 3'-hydroxyflavone + S-adenosyl-L-methionine = a 3'-methoxyflavone + S-adenosyl-L-homocysteine + H(+) (RHEA:55332)

Enzymes curated in Swiss-Prot (5 proteins, 4 organisms):
- Chrysosplenium americanum (American golden saxifrage): OMT1, Flavone 3'-O-methyltransferase OMT1 (P59049; physiological direction left-to-right; experimental; PMID:9514654); OMT2, Flavone 3'-O-methyltransferase OMT2 (Q42653; physiological direction left-to-right; experimental; PMID:9514654)
- Mentha piperita (Peppermint) (Mentha aquatica x Mentha spicata): OMT3, Flavonoid 3'-O-methyltransferase 3 (Q6VMV9; experimental; PMID:14697269)
- Pueraria montana var. lobata (Kudzu vine) (Pueraria lobata): OMT4, Isoflavone 3'-O-methyltransferase 4 (A0A1L1Z440; physiological direction left-to-right; experimental; PMID:27458460)
- Zea mays (Maize): COMT, Caffeic acid 3-O-methyltransferase (Q06509; physiological direction left-to-right; experimental)

Literature: PMID:16412485, PMID:38474023, PMID:14697269, PMID:5026305, PMID:9514654, PMID:27458460
